Mercaptopurine (cpd01590) in ModelSEED biochemistry

formula C5H4N4S, charge 0, mass 152.0

Formed in:
- 2 H+ + Azathioprine <=> Mercaptopurine + 1-Methyl-4-nitroimidazole (rxn11762)
Consumed in:
- 2 H2O + 2 O2 + Mercaptopurine <=> 2 H2O2 + 6-Thiourate (rxn11763, EC 1.17.3.2)
- S-Adenosyl-L-methionine + Mercaptopurine <=> S-Adenosyl-homocysteine + H+ + 6-Methylmercaptopurine (rxn11764)
- PRPP + Mercaptopurine <=> PPi + H+ + 6-Thioinosine 5'-monophosphate (rxn11765, EC 2.4.2.8)